# CDH12
Type: protein
Organism: Homo sapiens
Identifier: P55289
Protein name: Cadherin-12

Curated causal relations that act on it:
- calcium(2+) (small molecule) up-regulates the activity of CDH12 by chemical activation.
  Evidence (PMID 22535893; Homo sapiens): Cadherins are Ca(2+)-dependent cell-cell adhesion molecules that play critical roles in animal morphogenesis.